Regulation of sporulation, biofilm formation, cannibalism and genetic competence in B
Novel mechanisms of controlling the activities of the transcription factors Spo0A and ComA by the plasmid-encoded quorum sensing regulators Rap60-Phr60 in Bacillus subtilis. Kristina M. Boguslawski, et al. Mol Microbiol. ;96(2):325-348. PMC4701059, F1

Regulation of sporulation, biofilm formation, cannibalism and genetic competence in B. subtilis. The phosphorylation state of Spo0A and its activity is regulated by the sporulation phosphorelay system that includes kinases KinA-E and two intermediate proteins Spo0F and Spo0B. High levels of Spo0A~P are required for transcription activation of early sporulation and competence genes. In contrast, low levels of Spo0A~P activate genes involved in cannibalism and biofilm formation. Rap proteins inhibit Spo0A by acting as phosphatases of Spo0F~P, whereas competence-specific Rap proteins inhibit ComA binding to DNA. In the case of Rap60, ComA activity is inhibited without perturbing ComA binding to DNA. Phr signaling peptides coordinate the physiological responses with population density. Pro-Phr peptides are exported into the environment where they are processed into mature signaling peptides by extracellular proteases Vpr, Epr and Subtilisin. Mature Phr peptides enter the cell through the oligopeptide permease Opp where they bind to and antagonize the activity of their cognate Rap proteins. Phr peptide production is regulated by Spo0A via the AbrB-SigH pathway. Arrows indicate positive regulation, and perpendicular lines indicate negative control. Solid lines represent regulation by protein–protein interactions, and dashed lines represent transcriptional responses.
